Regulator: alpha-D-glucose 1-phosphate(2-)
Type: small molecule
Organism: Homo sapiens
Identifier: CHEBI:58601

Targets:
1. alpha-D-glucose 1-phosphate(2-) (small molecule) up-regulates the quantity of UDP-alpha-D-glucose(2-) (chemical) as its precursor. PMID 8631325
2. alpha-D-glucose 1-phosphate(2-) (small molecule) up-regulates the quantity of alpha-D-glucose 6-phosphate(2-) (small molecule) as its precursor. PMID 32898648